CSDA: innate immunity interactions
Curated in InnateDB. Organism: Homo sapiens.

BMI1 physically associates with CSDA (YBX3) (physical association). coimmunoprecipitation, epithelial cell, prostate gland, PMID 24457600
RNF2 (RING1B) physically associates with CSDA (YBX3) (physical association). anti bait coimmunoprecipitation, epithelial cell, prostate gland, PMID 24457600